MNXR195705: cinnamyl-alcohol:NADP+ oxidoreductase

Reaction: (E)-cinnamaldehyde + H(+) + NADPH = (E)-cinnamyl alcohol + NADP(+)
Mass and charge balanced.
Compounds:
- (E)-cinnamaldehyde (MNXM1364446; chebi:16731), C9H8O, charge 0, SMILES O=C/C=C/C1=CC=CC=C1
- H(+) (MNXM1; mnx:PROTON), H, charge 1, SMILES [H+]
- NADPH (MNXM738702; chebi:57783), C21H26N7O17P3, charge -4, SMILES NC(=O)C1=CN([C@@H]2O[C@H](COP(=O)([O-])OP(=O)([O-])OC[C@H]3O[C@@H](N4C=NC5=C4N=CN=C5N)[C@H](OP(=O)([O-])[O-])[C@@H]3O)[C@@H](O)[C@H]2O)C=CC1
- (E)-cinnamyl alcohol (MNXM1371658; chebi:33227), C9H10O, charge 0, SMILES OC/C=C/C1=CC=CC=C1
- NADP(+) (MNXM5; chebi:58349), C21H25N7O17P3, charge -3, SMILES NC(=O)C1=CC=C[N+]([C@@H]2O[C@H](COP(=O)([O-])OP(=O)([O-])OC[C@H]3O[C@@H](N4C=NC5=C4N=CN=C5N)[C@H](OP(=O)([O-])[O-])[C@@H]3O)[C@@H](O)[C@H]2O)=C1
EC numbers: 1.1.1.195 (cinnamyl-alcohol dehydrogenase)

The same reaction in each source database:
- KEGG R03054 (cinnamyl-alcohol:NADP+ oxidoreductase): Cinnamaldehyde + NADPH + H+ <=> Cinnamyl alcohol + NADP+
- MetaCyc CINNAMYL-ALCOHOL-DEHYDROGENASE-RXN: cinnamyl alcohol + NADP+ <=> cinnamaldehyde + NADPH + H+
- Rhea 10392: (E)-cinnamyl alcohol + NADP(+) = (E)-cinnamaldehyde + NADPH + H(+)
- ModelSEED rxn02189 (cinnamyl-alcohol:NADP+ oxidoreductase; CAD; R03054; cinnamyl alcohol dehydrogenase; cinnamyl-alcohol dehydrogenase): NADPH + H+ + Cinnamaldehyde = NADP + Styrylcarbinol
